Pathway figure: Metabolic map of the propionate pathway and erythromycin biosynthetic pathway
Paper: An erythromycin process improvement using the diethyl methylmalonate responsive (Dmr) phenotype of the Saccharopolyspora erythraea mutB strain. J. Mark Weber, et al. Appl Microbiol Biotechnol. ;93(4):1575-1583. PMC3276693, Fig. 1
Text mining of the figure suggests these Homo sapiens genes: MCM5, MCM4, MCM2, POMGNT1, MCM9, MCM6, MCMDC2, MCM3, MCM8, SCGB1D4, ESR1, MCM7

Caption: Metabolic map of the propionate pathway and erythromycin biosynthetic pathway. Hypothetical pathway (gray box) shows diethyl methylmalonate assimilation into erythromycin (). A hydrolase, converting methylmalonyl-CoA to methylmalonic acid is also postulated. Abbreviations: MCM, methylmalonyl-CoA mutase; EB, erythronolide B; 6-dEB, 6-deoxyerythronolide B; MEB, 3-O-α-mycarosylerythronolide B; ErA, C, and D, erythromycin A, C and D. EryA, polyketide synthase; EryF, C-6 hydroxylase; EryB, dTDP-mycarose biosynthetic and transferase enzymes; EryC, dTDP-desosamine biosynthetic and transferase enzymes; EryK, C-12 hydroxylase; EryG, S-adenosylmethionine methylase acting on the attached mycarose to convert it to cladinose.
